# Aerobic glycerol-3-phosphate dehydrogenase (glpD, PA3584)

Organism: Pseudomonas aeruginosa PAO1
Location: Cytoplasm
General function: Involved in oxidoreductase activity
Specific function: Conversion of glycerol 3-phosphate to dihydroxyacetone. Uses molecular oxygen or nitrate as electron acceptor

## Reactions
sn-glycerol 3-phosphate + FAD => glycerone phosphate + FADH2

## Metabolites
Dihydroxyacetone phosphate; FAD; FADH2; Glycerol 3-phosphate; Ubiquinol-8; Ubiquinone-8

## Gene Ontology
Component: glycerol-3-phosphate dehydrogenase complex; macromolecular complex; protein complex
Function: catalytic activity; glycerol-3-phosphate dehydrogenase activity; oxidoreductase activity; oxidoreductase activity, acting on CH-OH group of donors; oxidoreductase activity, acting on the CH-OH group of donors, quinone or similar compound as acceptor
Process: alcohol metabolic process; alditol metabolic process; glycerol metabolic process; glycerol-3-phosphate metabolic process; metabolic process; oxidation reduction; polyol metabolic process; small molecule metabolic process